3 2,3-dihydroxybenzoate + 3 L-threonine + 3 glycine + 6 ATP = corynebactin + 6 AMP + 6 diphosphate + 3 H2O + 3 H(+)
Rhea reaction RHEA:33811

Left side:
- 3 x 2,3-dihydroxybenzoate: CHEBI:36654; formula C7H5O4, charge -1; SMILES O=C([O-])c1cccc(O)c1O
- 3 x L-threonine [L-threonine zwitterion]: CHEBI:57926; formula C4H9NO3, charge 0; SMILES C[C@@H](O)[C@H]([NH3+])C(=O)[O-]
- 3 x glycine [glycine zwitterion]: CHEBI:57305; formula C2H5NO2, charge 0; SMILES [NH3+]CC(=O)[O-]
- 6 x ATP [ATP(4−)]: CHEBI:30616; formula C10H12N5O13P3, charge -4; SMILES Nc1ncnc2c1ncn2[C@@H]1O[C@H](COP(=O)([O-])OP(=O)([O-])OP(=O)([O-])[O-])[C@@H](O)[C@H]1O
Right side:
- corynebactin: CHEBI:31432; formula C39H42N6O18, charge 0; SMILES C[C@H]1OC(=O)[C@@H](NC(=O)CNC(=O)c2cccc(O)c2O)[C@@H](C)OC(=O)[C@@H](NC(=O)CNC(=O)c2cccc(O)c2O)[C@@H](C)OC(=O)[C@H]1NC(=O)CNC(=O)c1cccc(O)c1O
- 6 x AMP [adenosine 5'-monophosphate(2−)]: CHEBI:456215; formula C10H12N5O7P, charge -2; SMILES Nc1ncnc2c1ncn2[C@@H]1O[C@H](COP(=O)([O-])[O-])[C@@H](O)[C@H]1O
- 6 x diphosphate [diphosphate(3−)]: CHEBI:33019; formula HO7P2, charge -3; SMILES O=P([O-])([O-])OP(=O)([O-])O
- 3 x H2O [water]: CHEBI:15377; formula H2O, charge 0; SMILES O
- 3 x H(+) [hydron]: CHEBI:15378; formula H, charge 1; SMILES [H+]
Reaction SMILES (left to right): O=C([O-])C1=CC=CC(O)=C1O.O=C([O-])C1=CC=CC(O)=C1O.O=C([O-])C1=CC=CC(O)=C1O.C[C@@H](O)[C@H]([NH3+])C(=O)[O-].C[C@@H](O)[C@H]([NH3+])C(=O)[O-].C[C@@H](O)[C@H]([NH3+])C(=O)[O-].[NH3+]CC(=O)[O-].[NH3+]CC(=O)[O-].[NH3+]CC(=O)[O-].NC1=NC=NC2=C1N=CN2[C@@H]1O[C@H](COP(=O)([O-])OP(=O)([O-])OP(=O)([O-])[O-])[C@@H](O)[C@H]1O.NC1=NC=NC2=C1N=CN2[C@@H]1O[C@H](COP(=O)([O-])OP(=O)([O-])OP(=O)([O-])[O-])[C@@H](O)[C@H]1O.NC1=NC=NC2=C1N=CN2[C@@H]1O[C@H](COP(=O)([O-])OP(=O)([O-])OP(=O)([O-])[O-])[C@@H](O)[C@H]1O.NC1=NC=NC2=C1N=CN2[C@@H]1O[C@H](COP(=O)([O-])OP(=O)([O-])OP(=O)([O-])[O-])[C@@H](O)[C@H]1O.NC1=NC=NC2=C1N=CN2[C@@H]1O[C@H](COP(=O)([O-])OP(=O)([O-])OP(=O)([O-])[O-])[C@@H](O)[C@H]1O.NC1=NC=NC2=C1N=CN2[C@@H]1O[C@H](COP(=O)([O-])OP(=O)([O-])OP(=O)([O-])[O-])[C@@H](O)[C@H]1O>>C[C@H]1OC(=O)[C@@H](NC(=O)CNC(=O)C2=C(O)C(O)=CC=C2)[C@@H](C)OC(=O)[C@@H](NC(=O)CNC(=O)C2=CC=CC(O)=C2O)[C@@H](C)OC(=O)[C@H]1NC(=O)CNC(=O)C1=CC=CC(O)=C1O.NC1=NC=NC2=C1N=CN2[C@@H]1O[C@H](COP(=O)([O-])[O-])[C@@H](O)[C@H]1O.NC1=NC=NC2=C1N=CN2[C@@H]1O[C@H](COP(=O)([O-])[O-])[C@@H](O)[C@H]1O.NC1=NC=NC2=C1N=CN2[C@@H]1O[C@H](COP(=O)([O-])[O-])[C@@H](O)[C@H]1O.NC1=NC=NC2=C1N=CN2[C@@H]1O[C@H](COP(=O)([O-])[O-])[C@@H](O)[C@H]1O.NC1=NC=NC2=C1N=CN2[C@@H]1O[C@H](COP(=O)([O-])[O-])[C@@H](O)[C@H]1O.NC1=NC=NC2=C1N=CN2[C@@H]1O[C@H](COP(=O)([O-])[O-])[C@@H](O)[C@H]1O.O=P([O-])([O-])OP(=O)([O-])O.O=P([O-])([O-])OP(=O)([O-])O.O=P([O-])([O-])OP(=O)([O-])O.O=P([O-])([O-])OP(=O)([O-])O.O=P([O-])([O-])OP(=O)([O-])O.O=P([O-])([O-])OP(=O)([O-])O.[H]O[H].[H]O[H].[H]O[H].[H+].[H+].[H+]
Status: approved, chemically balanced.
Cross-references: MetaCyc RXN-9374

Literature: PMID:11112781
